MNXR111189: canthaxanthin,reduced ferredoxin [iron-sulfur] cluster:oxygen 3-oxidoreductase

Reaction: 2 a reduced ferredoxin [iron-sulfur] cluster + 2 H(+) + canthaxanthin + O2 = 2 an oxidized ferredoxin [iron-sulfur] cluster + Phoenicoxanthin + H2O
Mass and charge balanced.
Compounds:
- a reduced ferredoxin [iron-sulfur] cluster (MNXM169; metacycM:Reduced-ferredoxins), Fe2S2*8, charge 1, SMILES [*][*][Fe+2]1([*][*])[S-2][Fe+3]([*][*])([*][*])[S-2]1
- H(+) (MNXM1; mnx:PROTON), H, charge 1, SMILES [H+]
- canthaxanthin (MNXM3938; chebi:3362), C40H52O2, charge 0, SMILES CC1=C(/C=C/C(C)=C/C=C/C(C)=C/C=C/C=C(C)/C=C/C=C(C)/C=C/C2=C(C)C(=O)CCC2(C)C)C(C)(C)CCC1=O
- O2 (MNXM735438; chebi:15379), O2, charge 0, SMILES O=O
- an oxidized ferredoxin [iron-sulfur] cluster (MNXM178; metacycM:Oxidized-ferredoxins), Fe2S2*8, charge 2, SMILES [*][*][Fe+3]1([*][*])[S-2][Fe+3]([*][*])([*][*])[S-2]1
- Phoenicoxanthin (MNXM3530; chebi:80216), C40H52O3, charge 0, SMILES CC1=C(/C=C/C(C)=C/C=C/C(C)=C/C=C/C=C(C)/C=C/C=C(C)/C=C/C2=C(C)C(=O)[C@@H](O)CC2(C)C)C(C)(C)CCC1=O
- H2O (WATER; mnx:WATER), H2O, charge 0, SMILES [H]O[H]
EC numbers: 1.14.15.24 (beta-carotene 3-hydroxylase)

The same reaction in each source database:
- KEGG R07568 (canthaxanthin,reduced ferredoxin [iron-sulfur] cluster:oxygen 3-oxidoreductase): Canthaxanthin + 2 Reduced ferredoxin + H+ + Oxygen <=> Phoenicoxanthin + 2 Oxidized ferredoxin + H2O
- MetaCyc RXN-8186: canthaxanthin + 2 a reduced ferredoxin [iron-sulfur] cluster + dioxygen + 2 H+ => adonirubin + 2 an oxidized ferredoxin [iron-sulfur] cluster + H2O
